il 4 signaling pathway

Organism: Homo sapiens
Source: BioCarta (as imported by the Pathway Interaction Database) il4pathway

Outcomes:
- cell survival: activators (+): AKT (AKT1) {active}
- G1 phase of mitotic cell cycle: activators (+): SHC (SHC1) {active}
- cell proliferation: activators (+): IRS1/2/GRB2

Steps (the source gives no order; links and order are inferred where one step's product is used by another):

Reaction 1: Complex assembly
Reaction: IL-2R-gamma/IL-4R-alpha/JAK3/JAK1 + IL-4 (IL4) [extracellular region] => IL-4/IL-2R-gamma/IL-4R-alpha/JAK3/JAK1
Where:
  IL-2R-gamma/IL-4R-alpha/JAK3/JAK1 = complex of JAK3, JAK1, gamma-c (IL2RG), IL-4R-alpha (IL4R)
  IL-4/IL-2R-gamma/IL-4R-alpha/JAK3/JAK1 = complex of JAK3, JAK1, IL-4 (IL4), gamma-c (IL2RG), IL-4R-alpha (IL4R)
Followed by: step 2

Reaction 2: Complex assembly
Reaction: IRS-1/2 + IL-4/IL-2R-gamma/IL-4R-alpha/JAK3/JAK1 => IL-4/IL-2R-gamma/IL-2R-alpha/JAK3/JAK1/IRS1/2
Where:
  IL-4/IL-2R-gamma/IL-2R-alpha/JAK3/JAK1/IRS1/2 = complex of IRS-1/2, JAK3, JAK1, IL-4 (IL4), gamma-c (IL2RG), IL-4R-alpha (IL4R)
Followed by: step 12, step 3, step 4

Reaction 3: Complex assembly
Reaction: GRB2 + IL-4/IL-2R-gamma/IL-2R-alpha/JAK3/JAK1/IRS1/2 => IRS1/2/GRB2 + IL-4/IL-2R-gamma/IL-4R-alpha/JAK3/JAK1
Where:
  IRS1/2/GRB2 = complex of IRS-1/2, GRB2
Followed by: step 2, step 13, cell proliferation

Reaction 4
Reaction: STAT6 (cleaved) => STAT6 (cleaved) {active}
Catalysed by: IL-4/IL-2R-gamma/IL-2R-alpha/JAK3/JAK1/IRS1/2
Followed by: step 5

Reaction 5: Complex assembly
Reaction: 2 STAT6 (cleaved) {active} => STAT6/STAT6 (cleaved) {active} [cytoplasm]
Where:
  STAT6/STAT6 (cleaved) {active} = complex of 2 STAT6 (cleaved)
Followed by: step 6

Reaction 6: Transport
Reaction: STAT6/STAT6 (cleaved) {active} [cytoplasm] => STAT6/STAT6 (cleaved) {active} [nucleus]
Followed by: step 8, step 9, step 7, step 10, step 11

Reaction 7
Reaction: STAT6/STAT6 (cleaved) {active} => STAT6/STAT6 (cleaved) {active}
Compartment: nucleus
Catalysed by: STAT6 protease
Followed by: step 8, step 9, step 10, step 11

Reaction 8: Gene expression
Product: FCER2
Activators (+): STAT6/STAT6 (cleaved) {active} [nucleus]

Reaction 9: Gene expression
Product: MHC class II
Activators (+): STAT6/STAT6 (cleaved) {active} [nucleus]
Where:
  MHC class II = complex of MHC class II alpha (HLA-DRA), MHC class II beta (HLA-DRB1)

Reaction 10: Gene expression
Product: IL-4R-alpha (IL4R)
Activators (+): STAT6/STAT6 (cleaved) {active} [nucleus]

Reaction 11: Gene expression
Product: IGHE
Activators (+): STAT6/STAT6 (cleaved) {active} [nucleus]

Reaction 12
Reaction: SHC (SHC1) => SHC (SHC1) {active}
Catalysed by: IL-4/IL-2R-gamma/IL-2R-alpha/JAK3/JAK1/IRS1/2
Followed by: G1 phase of mitotic cell cycle

Reaction 13
Reaction: AKT (AKT1) => AKT (AKT1) {active}
Catalysed by: IRS1/2/GRB2
Followed by: cell survival

Reaction 14
Reaction: HMGA1 => HMGA1 {active}
Catalysed by: p70S6K (RPS6KB1)

Members (15): AKT1, FCER2, GRB2, HLA-DRA, HLA-DRB1, HMGA1, IGHE, IL2RG, IL4, IL4R, JAK1, JAK3, RPS6KB1, SHC1, STAT6